Curated chemical-gene interactions, Comparative Toxicogenomics Database
Organism: Danio rerio

Interactions in context:
- the compound inhibits the reaction [Trinitrobenzenesulfonic Acid results in increased expression of MYD88 mRNA] (PMID 36343746)
- the compound inhibits the reaction [Trinitrobenzenesulfonic Acid results in increased expression of NFKB2 mRNA] (PMID 36343746)
- the compound inhibits the reaction [Trinitrobenzenesulfonic Acid results in increased expression of TNFA mRNA] (PMID 36343746)

Effects on cell and tissue processes:
- [the compound co-treated with Trinitrobenzenesulfonic Acid] affects apoptotic process, in Intestines (PMID 36343746)
- the compound results in increased apoptotic process, in Intestines (PMID 36343746)
- the compound inhibits the reaction [Trinitrobenzenesulfonic Acid results in decreased cell population proliferation], in Intestines, Goblet Cells (PMID 36343746)
- the compound inhibits the reaction [Trinitrobenzenesulfonic Acid results in increased necrotic cell death], in Intestines (PMID 36343746)

Compound: Fingolimod Hydrochloride (MeSH D000068876)
